Selenocysteinyl-tRNA(Sec) biosynthesis in Campylobacter jejuni subsp. jejuni serotype O:23/36 (strain 81-176)

Class: Aminoacyl-tRNA biosynthesis

Sub-pathway: L-seryl-tRNA(Sec) from L-serine and tRNA(Sec)
Step 1 of 1: Serine--tRNA ligase, gene serS (CJJ81176_0412), UniProt A1VYA9, EC 6.1.1.11
  tRNA(Ser) + L-serine + ATP = L-seryl-tRNA(Ser) + AMP + diphosphate + H(+) [RHEA:12292]
  tRNA(Sec) + L-serine + ATP = L-seryl-tRNA(Sec) + AMP + diphosphate + H(+) [RHEA:42580]
  Location: Cytoplasm
  Function: Catalyzes the attachment of serine to tRNA(Ser). Is also able to aminoacylate tRNA(Sec) with serine, to form the misacylated tRNA L-seryl-tRNA(Sec), which will be further converted into selenocysteinyl-tRNA(Sec).
  Evidence for the pathway: by sequence model

Sub-pathway: selenocysteinyl-tRNA(Sec) from L-seryl-tRNA(Sec) (bacterial route)
Step 1 of 1: L-seryl-tRNA(Sec) selenium transferase, gene selA (CJJ81176_1380), UniProt A1W0Z5, EC 2.9.1.1
  L-seryl-tRNA(Sec) + selenophosphate + H(+) = L-selenocysteinyl-tRNA(Sec) + phosphate [RHEA:22728]
  Cofactors: pyridoxal 5'-phosphate
  Location: Cytoplasm
  Evidence for the pathway: by sequence model
